Alteplase Action Pathway (SMP0000280, PW000302)

Organism: Homo sapiens
Category: Metabolite Pathway / Drug Action

Summary:
Alteplase is the generic version of the drugs Activase and Actilyse. It is a thrombolytic drug prescribed to treat acute myocardial infarctions and other blood clotting conditions. Alteplase if often used to treat ischaemic stroke within hours of onset. The drug acts by breaking up blood clots. Alteplase binds fibrin in the blood clot to converts plasminogen to plasmin. Plasmin is a proteolytic enzyme that causing the degradation of fibrin. A side effect of the drug is bleeding, angioedema, allergic reactions and fever.

Proteins:
Alteplase; Coagulation factor V (F5, P12259); Plasminogen (PLG, P00747); Coagulation factor X (F10, P00742); Vitamin K epoxide reductase complex subunit 1 (VKORC1, Q9BQB6); Fibrinogen gamma chain (FGG, P02679); Coagulation factor VII (F7, P08709); Coagulation factor VIII (F8, P00451); Coagulation factor IX (F9, P00740); Tissue factor (F3, P13726); Collagen alpha-1(I) chain (COL1A1, P02452); Coagulation factor XII (F12, P00748); Coagulation factor XIII A chain (F13A1, P00488); Precursors of Prothrombin and coagulation factors VII, IX, ad X (F2, P00734); Prothrombin and coagulation factors VII, IX and X (F2, P00734); Coagulation factor XI (F11, P03951); Prothrombin (F2, P00734); Plasma kallikrein (KLKB1, P03952); Tissue-type plasminogen activator (PLAT, P00750); Coagulation factor XIII B chain (F13B, P05160); Fibrinogen alpha chain (FGA, P02671); Fibrinogen beta chain (FGB, P02675); Vitamin K-dependent gamma-carboxylase (GGCX, P38435)

Metabolites:
Reduced Vitamin K (phylloquinone); Vitamin K1 2,3-epoxide

Steps:
1. Plasminogen (PLG) => Plasminogen (PLG) (the change is not specified); catalysed by Tissue-type plasminogen activator (PLAT); EC 3.4.21.68; in Extracellular Space
2. Coagulation factor V (F5) => Coagulation factor V (F5) (the change is not specified); catalysed by Prothrombin (F2); EC 3.4.21.5; in Extracellular Space
3. Coagulation factor VIII (F8) => Coagulation factor VIII (F8) (the change is not specified); catalysed by Prothrombin (F2); EC 3.4.21.5; in Extracellular Space
4. Coagulation factor X (F10) => Coagulation factor X (F10) (the change is not specified); catalysed by Tenase complex (F8, F9), Tissue factor:Coagulation factor VIIa (F7, F3); EC 3.4.21.22; in Extracellular Space
5. Prothrombin (F2) => Prothrombin (F2) (the change is not specified); in Extracellular Space
6. Coagulation factor XI (F11) => Coagulation factor XI (F11) (the change is not specified); catalysed by Coagulation factor XII (F12); EC 3.4.21.38
7. Coagulation factor IX (F9) => Coagulation factor IX (F9) (the change is not specified); catalysed by Coagulation factor XI (F11); EC 3.4.21.27; in Extracellular Space
8. Precursors of Prothrombin and coagulation factors VII, IX, ad X (F2) => Prothrombin and coagulation factors VII, IX and X (F2); catalysed by Vitamin K-dependent gamma-carboxylase (GGCX); EC 4.1.1.90; in Extracellular Space
9. Transport: Prothrombin and coagulation factors VII, IX and X (F2) => Prothrombin and coagulation factors VII, IX and X (F2)
10. Fibrinogen (FGA, FGB, FGG) => Fibrin (loose) (FGA, FGB, FGG); catalysed by Prothrombin (F2); EC 3.4.21.5; in Extracellular Space
11. Fibrin (loose) (FGA, FGB, FGG) => Fibrin (mesh) (FGA, FGB, FGG); catalysed by Coagulation factor XIIIa (F13B, F13A1); EC 2.3.2.13; in Extracellular Space
12. Fibrin (mesh) (FGA, FGB, FGG) => Fibrin degradation products (FGA, FGB, FGG); catalysed by Plasminogen (PLG); EC 3.4.21.7; in Extracellular Space
13. Reduced Vitamin K (phylloquinone) => Vitamin K1 2,3-epoxide; catalysed by Vitamin K-dependent gamma-carboxylase (GGCX); EC 4.1.1.90
14. Vitamin K1 2,3-epoxide => Reduced Vitamin K (phylloquinone); catalysed by Vitamin K epoxide reductase complex subunit 1 (VKORC1); EC 1.1.4.1

Regulation:
Activation (+): Alteplase activation of Plasminogen; Alteplase [Extracellular Space]; Plasminogen (PLG) [Extracellular Space]
Activation (+): Collagen alpha-1(I) chain (COL1A1) [Extracellular Space]; Coagulation factor XII (F12) [Extracellular Space]; XII activated to XIIa by Collagen
Activation (+): Coagulation factor XII (F12) [Extracellular Space]; XII activated to XIIa by Plasma kallikrein; Plasma kallikrein (KLKB1) [Extracellular Space]
Activation (+): Coagulation factor XII (F12) [Extracellular Space]; Plasma prekallikrein activated to Plasma kallikrein by XIIa; Plasma kallikrein (KLKB1) [Extracellular Space]; Plasma kallikrein (KLKB1)
Activation (+): Coagulation factor XIII B chain (F13B); Coagulation factor XIIIa (F13B, F13A1); Coagulation factor XIII A chain (F13A1); Coagulation factor XIII A and B activate to Coagulation factor XIIIa
Activation (+): Tissue factor:Coagulation factor VIIa (F7, F3); Coagulation factor VII (F7); Tissue factor (F3); Activate Coagulatin factor VII to VIIa by binding to Tissue Factor

Linked pathways:
Activate Coagulatin factor VII to VIIa by binding to Tissue Factor; Alteplase activation of Plasminogen; Coagulation factor XIII A and B activate to Coagulation factor XIIIa; XII activated to XIIa by Collagen; XII activated to XIIa by Plasma kallikrein; Plasma prekallikrein activated to Plasma kallikrein by XIIa

References:
PMID 18520712, PMID 12173205, PMID 29763152, PMID 28780236, PMID 2318848, PMID 3030813, PMID 14574404, PMID 2888762, PMID 15372022, PMID 3754331, PMID 9443882, PMID 2843432, PMID 2339700, PMID 3521732